Lung cancer tissues
Organism: Homo sapiens
Source: UniProt tissue, tissue

Members (3):
DCAF12, DDIAS, TRARG1